Relations of Homo sapiens NQO1 in Comparative Toxicogenomics Database, through Pathway Commons (part 1 of 2)
This database curates links between chemicals and genes. Its gene-to-gene pairs are inferred by rule, often only because both genes are linked to the same chemical, so the cited papers may not show a direct effect.

NQO1 catalyses a step that follows the step catalysed by B2M [PMID 16841247, 17178108]; CP [PMID 17178108, 20801540]; CYP1A1 [PMID 29281794, 31629065]; CYP1A2 [PMID 29281794, 31629065]; CYP1B1 [PMID 29281794, 31629065]; CYP2A13 [PMID 29281794, 31629065]; CYP2A6 [PMID 29281794, 31629065]; CYP2B6 [PMID 29281794, 31629065]; CYP2C18 [PMID 29281794, 31629065]; CYP2C19 [PMID 29281794, 31629065]; CYP2C8 [PMID 15155557, 17286541, 28478157, 29281794, 31629065]; CYP2D6 [PMID 28478157, 29281794, 31629065]; CYP2E1 [PMID 29281794, 31629065]; CYP3A4 [PMID 28478157, 29281794, 31629065]; CYP3A5 [PMID 29281794, 31629065]; CYP3A7 [PMID 29281794, 31629065]; FTL [PMID 16822677, 17178108]; GSTT1 [PMID 10780264, 12798093, 15935803]; HAMP [PMID 16460831, 16648237, 17178108]; HFE [PMID 10085150, 16823846, 16841247, 17101320, 17178108]; NGB [PMID 17178108, 19154338]; SLC11A2 [PMID 12220667, 12388109, 16039939, 16841247, 17178108, 22666436 and 1 more]; SLC39A8 [PMID 17178108, 22898811]; SOD1 [PMID 16272461, 17178108]; TF [PMID 2308257, 8782865, 11335103, 16988841, 17178108].
NQO1 catalyses a step that follows the step catalysed by TFRC [PMID 17091493, 17101452, 17178108, 24964743, 34648132]; TNF [PMID 16793930, 17178108].
NQO1 catalyses a step that precedes the step catalysed by AGT [PMID 17490654, 17666345]; GPX1 [PMID 8428933, 9343371, 15044633, 15184668]; GPX2 [PMID 8428933, 9343371, 15044633]; GSTA1 [PMID 8886613, 9084911, 15946636, 19608619, 21034357]; GSTA2 [PMID 9084911, 9877184, 15946636, 19608619, 21034357]; GSTA4 [PMID 14727915, 19608619, 21034357]; GSTM1 [PMID 6095330, 7826396, 8886613, 9084911, 9545290, 10973735 and 2 more]; GSTM2 [PMID 8924604, 10858281, 19608619, 21034357]; GSTM3 [PMID 9545290, 19608619, 21034357]; GSTP1 [PMID 7826396, 8886613, 9343371, 9877184, 15044633, 15231573 and 2 more]; GSTT1 [PMID 14727918, 19608619, 21034357]; GSTZ1 [PMID 1846734, 9343371, 15044633, 19608619, 21034357]; IFNG [PMID 17490654, 28242320, 34352350]; INS [PMID 17490654, 20960276, 26364587]; MPO [PMID 9343371, 15044633, 17490654, 19608619, 21034357, 34085520]; NOS3 [PMID 17490654, 20562903]; SOD1 [PMID 9343371, 15044633, 19243126]; SOD2 [PMID 9343371, 15044633, 22429591]; TNF [PMID 17490654, 32613688].
NQO1 changes the state of ABCC1 [PMID 15579473, 19608619, 21034357]; AKR1B1 [PMID 11306073, 19608619, 21034357]; AKT1 [PMID 9343371, 15044633, 30296409]; ALB [PMID 9343371, 15044633, 18393300, 19608619, 21034357, 21156818 and 2 more]; AMY1A [PMID 9343371, 15044633, 32714076]; APP [PMID 9343371, 15044633, 22906069, 25211009]; AS3MT [PMID 9343371, 15044633, 19608619, 21034357, 22955273, 25349987 and 1 more]; ATF4 [PMID 19608619, 21034357, 24515801]; ATM [PMID 9343371, 15044633, 30296409]; ATP7A [PMID 9343371, 15044633, 21242307]; ATP7B [PMID 9343371, 15044633, 21242307]; BECN1 [PMID 9343371, 15044633, 20525898]; BID [PMID 9343371, 15044633, 15126337, 15799720, 16157298, 16219905 and 5 more]; BRD4 [PMID 9343371, 15044633, 24759736]; CASP3 [PMID 9343371, 9989825, 10222263, 10936186, 12140745, 12672908 and 46 more]; CASP7 [PMID 9343371, 10222263, 15044633, 17490654, 19608619, 21034357 and 2 more]; CASP8 [PMID 17121904, 19608619, 21034357, 21156818, 24515801]; CASP9 [PMID 9343371, 12626342, 15044633, 15876423, 17121904, 20878536 and 6 more]; CAV1 [PMID 9343371, 15044633, 21705337, 25512378]; CAVIN1 [PMID 9343371, 15044633, 21705337]; CCL2 [PMID 9343371, 10919993, 15044633, 18303122, 19608619, 21034357 and 2 more]; CCL21 [PMID 9343371, 15044633, 33491125]; CCL25 [PMID 9343371, 15044633, 33491125]; CCL26 [PMID 9343371, 15044633, 33491125]; CCL5 [PMID 9343371, 10919993, 13678430, 15044633, 17490654, 19608619 and 2 more].
NQO1 changes the state of CD59 [PMID 9343371, 12361925, 15044633, 17045307]; CDH1 [PMID 9343371, 15044633, 18791180]; CDH5 [PMID 9343371, 15044633, 24211779]; CDKN1A [PMID 9343371, 15044633, 29486183]; CEBPB [PMID 9343371, 9378980, 15044633]; CLU [PMID 9343371, 15044633, 21242307]; CTNNB1 [PMID 9343371, 15044633, 24211779]; CXCL1 [PMID 9343371, 15044633, 33491125]; CXCL10 [PMID 13678430, 17490654]; CXCL5 [PMID 9343371, 15044633, 33491125]; CXCL6 [PMID 9343371, 15044633, 33491125]; CXCL8 [PMID 8969274, 9343371, 10919993, 15044633, 15337792, 19608619 and 9 more]; CYCS [PMID 9343371, 10222263, 10356289, 10358093, 15044633, 17490654 and 1 more]; CYP3A4 [PMID 18206979, 19608619, 21034357]; DKK4 [PMID 9343371, 15044633, 33491125]; EDN1 [PMID 9343371, 14623829, 15044633, 20021702]; EIF4E [PMID 9343371, 9545260, 15044633]; EIF4EBP1 [PMID 9343371, 9545260, 15044633]; FGF2 [PMID 8849686, 9343371, 15044633]; FGFR1 [PMID 8849686, 9343371, 15044633]; FN1 [PMID 9343371, 15044633, 15086456]; GAPDH [PMID 19608619, 21034357, 21827172]; GSTA1 [PMID 12147362, 19608619, 21034357]; GSTA3 [PMID 15454730, 15595823, 19608619, 21034357]; GSTM1 [PMID 19608619, 21034357, 22085405].
NQO1 changes the state of GSTZ1 [PMID 9396740, 11327815, 12852784, 15173170, 19608619, 21034357]; GUCY1A1 [PMID 17490654]; GUCY1B1 [PMID 17490654]; HMGB1 [PMID 9343371, 15044633, 17513788]; HMOX1 [PMID 9343371, 15044633, 21552291]; HPRT1 [PMID 7508562, 9343371, 15044633, 17490654, 22303861, 22539617 and 1 more]; HRAS [PMID 9345283, 19608619, 21034357]; HSP90AA1 [PMID 21156818, 22895790]; HSP90AB1 [PMID 21156818, 22895790]; HSPA1A [PMID 9343371, 15044633, 17513788]; ICAM1 [PMID 9343371, 15044633, 28214884]; IDO1 [PMID 16834326, 17490654]; IFNG [PMID 13678430, 17079650, 17490654, 18214930, 19608619, 21034357]; IKBKG [PMID 9343371, 15044633, 30296409]; IL10 [PMID 13678430, 17490654, 18214930, 19608619, 21034357]; IL13 [PMID 17079650, 18214930, 19608619, 21034357]; IL18 [PMID 9343371, 15044633, 18951874]; IL1B [PMID 9343371, 15044633, 29274434]; IL1R1 [PMID 9343371, 15044633, 16354686]; IL22 [PMID 9343371, 15044633, 33491125]; IL4 [PMID 18214930, 19608619, 21034357]; IL5 [PMID 13678430, 17490654]; IL6 [PMID 9343371, 9378980, 10022265, 15044633, 17079650, 19457452 and 8 more]; IL6ST [PMID 9343371, 15044633, 33491125]; KEAP1 [PMID 9343371, 15044633, 25742418].
NQO1 changes the state of LHB [PMID 9343371, 15044633, 33491125]; MAP2K7 [PMID 9343371, 15044633, 28939911]; MAP3K5 [PMID 9343371, 15044633, 28939911]; MDM2 [PMID 9343371, 15044633, 21552291]; MIF [PMID 9343371, 15044633, 33491125]; MMP2 [PMID 9343371, 15044633, 15147517, 15531749, 19608619, 21034357 and 2 more]; MMP9 [PMID 9343371, 15044633, 15147517, 15531749, 17015178, 19608619 and 1 more]; MT1A [PMID 10548558, 17490654]; MTOR [PMID 9343371, 15044633, 30296409]; MYD88 [PMID 9343371, 15044633, 16354686]; NFE2L2 [PMID 9343371, 15044633, 24866057, 29486183]; NFKB1 [PMID 9343371, 9378980, 9973483, 10022265, 11961005, 15044633 and 3 more]; NFKBIA [PMID 9343371, 15044633, 21347231]; NOS3 [PMID 9343371, 15044633, 19105596]; NOTCH1 [PMID 9343371, 15044633, 25108166]; PARP1 [PMID 9343371, 10811113, 14505808, 14660655, 15044633, 15126337 and 26 more]; PIK3C3 [PMID 9343371, 15044633, 20525898]; PTK2 [PMID 9343371, 9388267, 9706149, 9755104, 10811113, 10828028 and 73 more]; RELA [PMID 9343371, 9378980, 9973483, 10022265, 11961005, 15044633 and 5 more]; SELE [PMID 9343371, 15044633, 28214884]; SIRT1 [PMID 9343371, 15044633, 19608619, 21034357, 25512378]; SNCA [PMID 25634539]; SOD1 [PMID 9343371, 15044633, 15096637, 15620721, 19608619, 21034357 and 1 more]; SP1 [PMID 9343371, 15044633, 19105596]; SPP1 [PMID 9343371, 15044633, 33491125].
NQO1 changes the state of SREBF2 [PMID 9343371, 15044633, 18032389]; TK1 [PMID 17490654, 22303861, 28454271]; TNF [PMID 7539275, 9343371, 11726202, 13678430, 15044633, 17079650 and 7 more]; TNFRSF1A [PMID 9343371, 15044633, 15550384, 33491125]; TNFSF13B [PMID 9343371, 15044633, 33491125]; TP53 [PMID 9343371, 12807757, 15044633, 15242773, 19608619, 21034357 and 1 more]; TRAF6 [PMID 9343371, 15044633, 16354686]; VCAM1 [PMID 9343371, 15044633, 28214884]; VDAC1 [PMID 9343371, 15044633, 20937774, 28343033]; VDAC2 [PMID 9343371, 15044633, 29229420]; VEGFA [PMID 9343371, 15044633, 19910455]; XBP1 [PMID 9343371, 15044633, 23885834].
NQO1 controls consumption of 2,6-dichloroindophenol [PMID 29281794]; 3-Nitrobenzanthrone [PMID 28922594, 30406992]; 4'-hydroxydiclofenac [PMID 24552538]; 4-nitroquinoline N-oxide [PMID 9310146]; 9,10-phenanthroquinone [PMID 21910479, 29108775]; F2-isoprostane [PMID 19059883]; FREE Fe [PMID 17178108]; Iron [PMID 17178108]; N-acetyl-1,4-benzoquinone imine [PMID 17188792, 24552538]; Resazurin [PMID 29281794]; alvespimycin [PMID 16825487]; benzene [PMID 10780264, 12798093, 15226677, 17885617]; benzo[a]pyrene [PMID 16426572]; benzo[a]pyrene-7,8-dione [PMID 21910479]; beta-lapachone [PMID 24552538]; carbamazepine [PMID 29281794]; chelidonine [PMID 19608619, 21034357]; diaziquone [PMID 2113030, 9343371, 15044633]; diquat [PMID 9343371, 15044633]; ethanol [PMID 17490654, 19608619, 21034357]; geldanamycin [PMID 16825487]; mitomycin C [PMID 1701346, 9865924, 24552538]; naphthalenes [PMID 21910479]; nitrofurantoin [PMID 9310146]; paraquat [PMID 9343371, 15044633].
NQO1 controls consumption of tanespimycin [PMID 21156818, 24552538].
NQO1 controls expression of BCL2L1 [PMID 21034357]; CCL4 [PMID 21034357]; CCNE1 [PMID 33261869]; CDC25C [PMID 21156818]; CDK1 [PMID 21156818]; CDK2 [PMID 33261869]; CDKN1A [PMID 9343371, 21034357]; CNMD [PMID 19525446]; CRYAB [PMID 21034357]; CXCL10 [PMID 21034357]; CXCL8 [PMID 16905640, 19059883]; CYP2A6 [PMID 20887713]; EGR1 [PMID 21034357]; EPHX2 [PMID 21034357]; FASLG [PMID 21034357]; FTL [PMID 17724089]; GADD45A [PMID 21034357]; GCLC [PMID 17724089, 20351055, 20418481, 21728338, 23535287]; GCLM [PMID 17724089, 20351055, 23535287]; GDF15 [PMID 21034357]; GSTM3 [PMID 21034357]; HMOX1 [PMID 17724089, 20418481, 21034357, 23535287]; HSPA1A [PMID 21034357]; HSPA2 [PMID 21034357]; HSPA6 [PMID 21034357].
NQO1 controls expression of ICAM1 [PMID 20351055]; LTA [PMID 21034357]; NOS2 [PMID 21034357]; TNF [PMID 21034357]; TXN [PMID 17724089]; TXNRD1 [PMID 17724089].
NQO1 controls production of N-acetyl-S-phenyl-L-cysteine [PMID 10780264, 12798093]; glutathione [PMID 19608619, 21034357]; hydrogen peroxide [PMID 9343371, 15044633]; muconic acid [PMID 12798093]; nitric oxide [PMID 17490654]; tanespimycin [PMID 21156818].
NQO1 has its expression controlled by AHR [PMID 1672475, 2154949, 8637871, 10359656, 10478797, 11099636 and 11 more]; BACH1 [PMID 27393035]; BMAL1 [PMID 29061316, 30316844]; BMP4 [PMID 34480604]; CASC9 [PMID 35913601]; CAT [PMID 12730081, 25341683, 25807370, 32525552]; CFTR [PMID 33206642]; CYP1A1 [PMID 10535757, 15044633, 21753779]; CYP1A2 [PMID 29180065]; CYP3A4 [PMID 26958860]; CYP3A5 [PMID 26958860]; DPP3; EGF [PMID 34480604]; FGF1 [PMID 34480604]; FGF2 [PMID 34480604]; FGF9 [PMID 34480604]; HGF [PMID 34480604]; HMOX1 [PMID 19526463, 20188822, 20837117, 22120038]; HSD11B1 [PMID 22606287]; HSD11B2 [PMID 22273746]; IFNG [PMID 27818126, 30768972]; IGF1 [PMID 36114797]; IL1A [PMID 27818126]; IL6 [PMID 23541843]; INHBA [PMID 34480604].
NQO1 has its expression controlled by ITPKA [PMID 21479225]; KEAP1 [PMID 22476201, 23906629, 29966676, 30715550]; MAPK1 [PMID 30513525]; MIR155 [PMID 26844784, 29260515]; NCOA1 [PMID 22227104]; NFE2L1 [PMID 20805060, 32188015]; NFE2L2 [PMID 20418481, 20600217, 20722399, 21402726, 21464371, 21843634 and 36 more]; NOG [PMID 27188386]; NOX4 [PMID 27286880]; NR3C1 [PMID 15755863, 22606287]; PNCK [PMID 21479225]; PPARG [PMID 34699766]; PPARGC1A [PMID 37497868]; PTGES3 [PMID 30204910]; PTGFR [PMID 33486071]; RIPK3 [PMID 34474091]; SESN2 [PMID 31054940]; SLC39A2; SQSTM1 [PMID 27393035, 28125038, 31781319, 32525701]; TGFB1 [PMID 9145908, 9405238, 30165855]; TNF [PMID 21971136, 27818126]; WNT3A [PMID 34480604]; XIAP [PMID 30590774].
NQO1 has its state changed by AQP7 [PMID 11972053, 32406909]; AQP9 [PMID 11972053, 19341753, 32406909]; AS3MT [PMID 28537708, 32406909]; CTSL [PMID 23968587, 32406909]; FLOT1 [PMID 22669515, 25895662]; FLOT2 [PMID 22669515, 25895662]; GSTO1 [PMID 16930657, 32406909]; PNP [PMID 12928150, 19248796, 32406909]; SLCO1B1 [PMID 16479312, 32406909].
NQO1 is affected by (+)-epicatechin-3-O-gallate [PMID 29061316]; (+)-pilocarpine [PMID 32234387]; (+)-schisandrin B [PMID 25946486]; (+)-taxifolin [PMID 17541156]; (+)-trans-(S)-allethrin [PMID 35511042]; (-)-citrinin [PMID 36460223]; (-)-epigallocatechin 3-gallate [PMID 29061316, 29572906]; (-)-noscapine [PMID 18493746]; (-)-trans-epsilon-viniferin [PMID 12818727]; (R,R,R)-alpha-tocopherol [PMID 36058301]; (S)-colchicine [PMID 16611024, 20448266]; (S)-duloxetine hydrochloride [PMID 33814510]; (S)-naringenin [PMID 21053930, 24561720, 27444380, 31254498]; (Z)-ligustilide [PMID 23441843, 30243965]; 1,1,1-Trichloro-2-(o-chlorophenyl)-2-(p-chlorophenyl)ethane [PMID 26647222]; 1,3-benzothiazole-2-thiol [PMID 24211530]; 1,4-benzoquinone [PMID 8652659, 20491607, 21059386, 25437431, 28645578]; 1,4-phenylenediamine [PMID 16314067, 19033392, 23445166, 25724174]; 1-[4-(1,3-benzodioxol-5-ylmethyl)-1-piperazinyl]-2-(4-chlorophenoxy)ethanone [PMID 33814510]; 1-chloro-2,4-dinitrobenzene [PMID 16314067, 19033392, 20146380, 20491607, 20566472, 28219650]; 1-nitropyrene [PMID 18493746]; 15-deoxy-delta(12,14)-prostaglandin J2 [PMID 15187150]; 15-oxo-ETE [PMID 25450232]; 17beta-estradiol [PMID 9920887, 10072167, 10822009, 11281733, 11358810, 15157572 and 12 more]; 2'-hydroxychalcone [PMID 15596260].
NQO1 is affected by 2,2',4,4',5,5'-hexachlorobiphenyl [PMID 21782008, 27589886]; 2,2',4,4'-Tetrabromodiphenyl ether [PMID 25659769, 31173147]; 2,2',4,4'-tetrachlorobiphenyl [PMID 21782008]; 2,2',5,5'-tetrachlorobiphenyl [PMID 21782008]; 2,3',4,4',5-Pentachlorobiphenyl [PMID 21782008]; 2,3,4,7,8-Pentachlorodibenzofuran [PMID 17160103, 20705892]; 2,3,7,8-Tetrachlorodibenzofuran [PMID 10478797, 20705892]; 2,3,7,8-tetrachlorodibenzodioxine [PMID 1312672, 1329656, 1650214, 1672475, 2069718, 2315923 and 199 more]; 2,4,6-trinitrobenzenesulfonic acid [PMID 19524605, 22609641, 25724174]; 2,4-dibromophenyl 2,4,6-tribromophenyl ether [PMID 19672399]; 2,4-dinitrophenol [PMID 18493746]; 2-(2-amino-3-methoxyphenyl)chromen-4-one [PMID 9495809, 12758056, 15896333, 17360324, 20028456, 21971136 and 3 more]; 2-aminophenol [PMID 20491607]; 2-hydroxyethyl methacrylate [PMID 30497689]; 2-methyl-1H-indole [PMID 31201936]; 2-tert-butylhydroquinone [PMID 7587946, 9029048, 11163336, 14510636, 14998373, 15608132 and 42 more]; 27-Hydroxycholesterol [PMID 33880675]; 3,3',4,4',5-pentachlorobiphenyl [PMID 10986007, 15659568, 16219370, 16339789, 16628245, 16750337 and 19 more]; 3,3',4,4'-tetrachlorobiphenyl [PMID 9224771, 12505372, 12970578, 18493746, 19223662, 20638727]; 3,3',5,5'-tetrabromobisphenol A [PMID 25576683, 30951941]; 3,3'-diindolylmethane [PMID 11294972, 11597580, 15672752, 19770484, 22495798, 23583297]; 3,6-diaminoacridine [PMID 30818834]; 3-Nitrobenzanthrone; 3-methylcholanthrene [PMID 1617633, 2154949, 4054433, 11323195, 12458634, 12505372 and 27 more]; 3-phenoxybenzoic acid [PMID 26647222].
NQO1 is affected by 3H-1,2-dithiole-3-thione [PMID 18367636, 19162173, 19408115, 19695238, 21464371, 22959925 and 1 more]; 4-hydroxychalcone [PMID 15596260]; 4-hydroxynon-2-enal [PMID 24423726, 29108775, 30849339]; 4-hydroxyphenyl retinamide [PMID 16570282, 21319187]; 4-nitrobenzyl bromide [PMID 25724174]; 4-phenyl-3-furoxancarbonitrile [PMID 22851183]; 5,7-dihydroxy-4'-methoxyflavone [PMID 10781868, 21053930, 21482471]; 5-Hydroxyflavone [PMID 21053930, 31655123]; 5-aza-2'-deoxycytidine [PMID 15763338, 19194470, 29889218]; 5-azacytidine [PMID 11281733]; 6',7'-Dihydroxybergamottin [PMID 27444380]; 7,12-dimethyltetraphene [PMID 10575002, 16054776, 16903077, 17183067, 25697376]; 7,8-dihydroxycoumarin [PMID 30738023]; 7-hydroxyflavone [PMID 21053930]; 7beta-aminocephalosporanic acid [PMID 24211530]; 9,10-phenanthroquinone [PMID 29108775]; 9-cis-retinoic acid [PMID 31875996]; AL 8810 [PMID 33486071]; Aloe emodin [PMID 27633141]; Altertoxin II [PMID 26474839]; Aroclor 1254 [PMID 8471063, 8548864, 11713002, 16934159, 18708364]; Arsenic [PMID 15337587, 19786557, 19945496, 23000044, 27413109, 31195325 and 6 more]; Arsenic Trioxide [PMID 12490585, 19417148, 22155346, 23426167, 24356939, 24905690 and 11 more]; Aurin [PMID 19255438]; BAPTA [PMID 21443188].
NQO1 is affected by BAY11-7085 [PMID 22851183]; Bandrowski's base [PMID 20566472]; Bardoxolone methyl [PMID 24530882, 27480280, 28790194, 34480604, 35724838, 37020356]; Benzo[a]pyrene-7,8-diol [PMID 11008122]; Benzo[b]fluorene [PMID 17253728]; Benzo[k]fluoranthene [PMID 9586956, 10190573, 11408366, 15576448, 17253728, 19526463 and 1 more]; Bisphenol B [PMID 30582956, 34186270]; Bromochloroacetonitrile [PMID 35842135]; Butylparaben [PMID 25448277]; CH-223191 [PMID 30779469, 30793600, 31586605, 35412187]; CHIR 99021 [PMID 34480604]; Chalcone analog [PMID 31299238]; Chloroacetonitrile [PMID 35842135]; Copper [PMID 21643505, 30911355]; Cuprizon [PMID 34122009]; Cyclofenil [PMID 33814510]; Cynaropicrin [PMID 25680693]; DDE [PMID 26647222, 27589886]; DDT [PMID 26647222, 31521043]; Dasatinib [PMID 33814510]; Dendrobine [PMID 36058301]; Diallyl sulfide [PMID 17353348, 17627975, 18339364, 19695238]; Dibenz[a,c]anthracene [PMID 17253728]; Dibromoacetonitrile [PMID 35842135]; Dichloroacetonitrile [PMID 35842135].
NQO1 is affected by Dioxins; Dipropyl sulfide [PMID 18339364]; Dithiothreitol [PMID 24489685]; Eicosapentaenoic Acid [PMID 24157545, 25659769]; Enterolactone [PMID 19167446]; Erucin [PMID 15896333]; FREE Fe [PMID 21643505, 26419736]; Furafylline [PMID 15276085, 15306208, 19328226, 23474502]; GW 9662 [PMID 22851183]; Genipin [PMID 24413982]; Gingerenone A [PMID 36135333]; Ginkgolide A [PMID 21329749]; Ginkgolide C [PMID 21329749]; Ginkgolide J [PMID 21329749]; Glucose [PMID 29649567, 37586544]; Gold [PMID 21643505, 28433809, 29705079, 36057382]; Hexachloro-1,3-butadiene [PMID 18493746]; Indeno[1,2,3-cd]pyrene [PMID 17253728]; Iron [PMID 21643505, 26419736]; Isradipine [PMID 33814510]; Itraconazole [PMID 17283379]; KN-93 [PMID 18089838, 18755850]; L-ascorbic acid [PMID 17512695, 19268519, 21199573, 25130429, 31610155, 32525552 and 1 more]; L-ascorbic acid 2-phosphate [PMID 34480604]; LY294002 [PMID 15896333, 17360324, 23535287, 26577515, 26686574].
NQO1 is affected by Lactic Acid [PMID 20566472]; Lithium [PMID 26074776]; MK 571 [PMID 12490585]; Mercury [PMID 16243960, 18752316, 21643505, 22579925, 26600472]; N(alpha)-methyl-L-tryptophan [PMID 31054353]; N,N-dimethylformamide [PMID 31875996]; N-acetyl-L-cysteine [PMID 12730081, 15044633, 16274885, 16920990, 19033392, 21643505 and 16 more]; N-benzyloxycarbonyl-L-leucyl-L-leucyl-L-leucinal [PMID 20061341, 22606287, 30186748, 33434570]; N-methyl-4-phenylpyridinium [PMID 24810058, 28801915, 30965670]; N-methylnicotinate [PMID 24015256, 29959986, 33148531]; N-tosyl-L-phenylalanyl chloromethyl ketone [PMID 22851183]; Nonidet P-40 [PMID 26552463]; Octachlorostyrene [PMID 18036774]; Omeprazole [PMID 18502397]; PP2 [PMID 25082669]; PhIP [PMID 20307560]; Phenelzine [PMID 33814510]; Phenyl glycidyl ether [PMID 21751775]; Polpunonic acid [PMID 27751938]; Pseudohypericin [PMID 14633740]; RU 58668 [PMID 18493746]; Resveratrol [PMID 11597580, 11714871, 12628514, 12632063, 12679191, 15142886 and 40 more]; Rhein [PMID 27633141]; Riluzole [PMID 33814510]; Ro 31-8220 [PMID 17360324].
NQO1 is affected by Rosiglitazone [PMID 24374061, 25596134, 34699766]; Rosmarinic Acid [PMID 31610155]; Rutecarpine [PMID 28025122]; S-(1,2-dichlorovinyl)-L-cysteine [PMID 33725128, 36576512]; S-allylcysteine [PMID 32141582]; S-butyl-DL-homocysteine (S,R)-sulfoximine [PMID 19608619, 25341683, 25807370, 27041069, 30793600]; SB 203580 [PMID 16920990, 18586083, 21732638, 27454768, 30626086]; SCH772984 [PMID 35123989]; Securinine [PMID 32662633]; Selegiline [PMID 28108387]; Senkirkine [PMID 26100227]; Silver [PMID 19429238, 21643505, 22546375, 22576574, 23872425, 27131904 and 1 more]; Tanshinone I [PMID 32097614]; Thioctic Acid [PMID 12180195, 17940886, 19033392, 23649336, 30758914, 31319135]; Trichloroacetonitrile [PMID 35842135]; Triptolide [PMID 30682494]; Tris(2-ethylhexyl) phosphate [PMID 24051214]; Tungsten carbide [PMID 23052192]; U0126 [PMID 24646717, 31875996]; Valacyclovir hydrochloride [PMID 33814510]; Vitamin E [PMID 30513525, 35511042]; XAV939 [PMID 34480604]; Zinc deficiency [PMID 16979875, 21643505]; abacavir [PMID 33814510]; acetyl-CoA [PMID 20545351].
NQO1 is affected by acetylsalicylic acid [PMID 23035985]; acrolein [PMID 12084617, 12763045, 20015449, 24211530, 25145656]; acrylamide [PMID 27836571, 28159594, 28526328, 28959563, 29426002, 32763439 and 1 more]; acrylonitrile [PMID 9029048]; adefovir pivoxil [PMID 25596134]; afimoxifene [PMID 18493746]; aflatoxin B1 [PMID 14600272, 15890375, 20015472, 23630614, 25378103, 25449202 and 2 more]; alachlor [PMID 20143881]; albendazole [PMID 12451431, 16714371, 18502397, 33814510]; aldosterone [PMID 11861974, 15362971]; aliskiren [PMID 33814510]; alizarin [PMID 12379470, 37515497]; all-trans-acitretin [PMID 33814510]; all-trans-retinoic acid [PMID 17431108, 25003661, 30267739, 33167477]; allicin [PMID 27561292]; alpha-hexylcinnamaldehyde [PMID 20566472]; alpha-naphthoflavone [PMID 1329656, 6477826, 8390116, 8637871, 10828259, 12093619 and 16 more]; alternariol [PMID 26474839]; amide [PMID 23063670]; amiloride [PMID 33814510]; aminoquinoline [PMID 18493746]; amiodarone [PMID 33814510, 34181028]; amlodipine [PMID 10805063, 33814510]; ammonium chloride; ammonium hexachloroplatinate [PMID 24211530].